Nucleic acid sensors and downstream signaling pathways induce type I IFN production
Sjögren's Syndrome: Epidemiology, Classification Criteria, Molecular Pathogenesis, Diagnosis, and Treatment. Ying Hu, et al. MedComm (2020). 2025 Jul;6(7). PMC12246557, F3

Nucleic acid sensors and downstream signaling pathways induce type I IFN production. Cytoplasmic sensors for RNA (RIG‐1) and DNA (cGAS) signal through the adapters MAVS and STING, respectively, and activate the kinases TBK1 and IKKε, as well as downstream IRF3 (left). IRF3 translocates to the nucleus, cooperates with NF‐κB, and drives IFN‐β transcription in a variety of cell types including macrophages and epithelial cells. In pDCs producing large amounts of IFN‐α, nucleic acid‐containing immune complexes are endocytosed and delivered to the nuclear endosomes via the Fc receptor (FcR), which then activates TLR sensors in RNA (TLR7, TLR8) or DNA (TLR9) (right). These endosomal TLRs signal through the junction MyD88 and activate the IKK kinase complex, which in turn activates downstream transcription factors, including IRF7 and the NF‐κB subunits p50 and p65. IRF5 is activated by an unknown mechanism. These transcription factors translocate to the nucleus and drive IFN‐α transcription

Candidate Homo sapiens genes, from OCR of the figure and alias matching: TLR7, TLR8, MYD88, IRF5, IRAK4, IRAK1, IRF7, TRAF6, TRAF3, PDC, TYK2, STAT2, STAT1, IRF9
